Target: hsa-miR-302d-5p
Organism: Homo sapiens
Identifier: MIMAT0004685

Regulation collected from pathway and interaction resources:
1. POU5F1 (POU domain, class 5, transcription factor 1) induces transcription of hsa-miR-302d-5p [ENCODE, TransmiR; PMID 18710938, 18725401, 21151097]
2. SOX2 (Transcription factor SOX-2) induces transcription of hsa-miR-302d-5p [TransmiR; PMID 18710938, 18725401]
3. JMJD1C (Jumonji domain-containing protein 1C) induces transcription of hsa-miR-302d-5p [TransmiR; PMID 24318875]
4. NANOG (Homeobox protein NANOG) induces transcription of hsa-miR-302d-5p [TransmiR; PMID 24040406]
5. PTEN (Phosphatidylinositol 3,4,5-trisphosphate 3-phosphatase and dual-specificity protein phosphatase PTEN) induces transcription of hsa-miR-302d-5p [TransmiR; PMID 20388916]
6. SMAD1 (SMAD family member 1) represses transcription of hsa-miR-302d-5p [TransmiR; PMID 22988237]
7. SMAD4 (SMAD family member 4) represses transcription of hsa-miR-302d-5p [TransmiR; PMID 22988237]
8. ZFP42 (Zinc finger protein 42 homolog) induces transcription of hsa-miR-302d-5p [TransmiR; PMID 18725401]